Candidate Homo sapiens genes, from OCR of the figure and alias matching: CXCL3, CXCL10, CXCL2, CXCL12, CXCL14, CXCL1, CXCL13, CXCL6, EDN1, CXCL8, PPBP, CXCL11, CXCL5, PF4, CXCL9

Caption: Molecular signals implicated in fibroblast activation in the pressure-overloaded RV. Right ventricular pressure overload transduces mechanosensitive signalling in cardiomyocytes (CM), fibroblasts (F), vascular endothelial cells (EC), and macrophages (Ma), stimulating neurohumoral pathways and activating reactive oxygen species (ROS) generation. Activation of the RAAS pathway, adrenergic signalling, and oxidative stress stimulate fibroblast expansion and triggers synthesis of extracellular matrix proteins. Angiotensin II and aldosterone may also induce an inflammatory and fibrogenic program in endothelial cells, stimulating expression of endothelin-1 (ET-1), and synthesis of chemokines, and triggering recruitment of monocytes (Mo). Activated macrophages secrete transforming growth factor (TGF)-β and other growth factors in the cardiac interstitium. Enrichment of the extracellular matrix though the deposition of matricellular proteins regulates activation of growth factor signalling. TGF-β exerts potent matrix-preserving actions by promoting myofibroblast transdifferentiation, by stimulating synthesis of matrix proteins, and by inducing expression of antiproteases.
Paper: Fibroblasts and the extracellular matrix in right ventricular disease. Nikolaos G. Frangogiannis. Cardiovasc Res. 2017 Oct;113(12):1453-1464. PMC5852546, Figure 3
Pathway figure: Molecular signals implicated in fibroblast activation in the pressure-overloaded RV
